A lipid-related gene of Caenorhabditis elegans (LIPID MAPS Proteome Database).

GO function: hydrolase activity, acting on ester bonds (IEA)
GO process: lipid metabolic process (IEA)
Domains: Alpha/Beta hydrolase fold; Alpha/beta hydrolase fold-1; Lipase, eukaryotic; Partial AB-hydrolase lipase domain

This is lipl-5, Protein LIPL-5 (Caenorhabditis elegans).